Organism: Escherichia coli K-12

Components:
mutH (DNA mismatch repair protein MutH, UniProt P06722)
mutL (DNA mismatch repair protein MutL, UniProt P23367), 2 copies
mutS (DNA mismatch repair protein MutS, UniProt P23909), 2 copies

PDB structures: 5AKC, 5AKB, 5AKD
Evidence: biological system reconstruction evidence based on inference from background scientific knowledge used in manual assertion (ECO:0005547)
References: PMID 31757945, PMID 26163658

Complex: MutHLS methyl-directed mismatch repair complex
Complex Portal accession: CPX-5541
Also called: MutS/MutL–MutH search complex; MutHLS dam-directed mismatch repair complex; MutHLS endonuclease complex

Mismatch repair complex, involved in the recognition and repair of base-base and small insertion/deletion mismatches that appear as a consequence of DNA polymerase errors during replication or homologous recombination. Strand recognition necessary for removal of DNA biosynthetic errors from the daughter strand is based on the transient absence of d(GATC) methylation in newly synthesized DNA (hemimethylation). Repair is initiated by the binding of mutS to a mismatch or to a small insertion-deletion loop. Assembly of the rotation-coupled diffusion-mediated MutHLS complex leads to activation of the mutH endonuclease which can cleave either side of the mismatch and increases mutH interactions with the mismatched DNA by at least 1000-fold, dramatically enhancing its GATC incision activity.

Gene Ontology: mismatch repair complex (GO:0032300); ATPase activity (GO:0016887); ATP binding (GO:0005524); T/G mismatch-specific endonuclease activity (GO:0043765); regulation of DNA recombination (GO:0000018)